CWC15: innate immunity interactions
Curated in InnateDB. Organism: Homo sapiens.

APP physically associates with CWC15 (HSPC148) (physical association). protein array, PMID 21832049